tamarixetin
Homo sapiens, Comparative Toxicogenomics Database, MeSH C508967

Tamarixetin results in increased expression of mRNA:
- ABCB1, CYP3A4, CYP3A5 (PMID 26238175)
- CYP1A2 (PMID 19034627)

Tamarixetin results in decreased activity of protein:
- PTGS2 (PMID 15292928)

Interactions in context:
- tamarixetin binds to and results in increased activity of NR1I2 protein (PMID 26238175)
